Organism: Homo sapiens

Regulation collected from pathway and interaction resources:
1. AR (Androgen receptor) regulates transcription of [this gene product] [HTRIdb; PMID 20610535]
2. FOXP3 (Forkhead box protein P3) regulates transcription of [this gene product] [HTRIdb; PMID 20554955]
3. hsa-miR-125b targets the mRNA of [this gene product] [miRTarBase; PMID 24098452]

Intercellular roles and location: cell surface, ecm, extracellular, ligand, plasma membrane transmembrane, secreted, transmembrane, transmembrane predicted

Target: MEGF9
Identifier: Q9H1U4
Protein name: Multiple epidermal growth factor-like domains protein 9